MNXR166324: tRNA-guanosine(34) preQ1 transglycosylase

Reaction: guanosine(34) in tRNA (MNXM1090053) + 7-aminomethyl-7-carbaguanine (MNXM1104395) = 7-aminomethyl-7-carbaguanosine(34) in tRNA (MNXM1090054) + guanine (MNXM733114)
Not balanced or not checked.
Compounds:
- guanosine(34) in tRNA (MNXM1090053; rheaG:10341)
- 7-aminomethyl-7-carbaguanine (MNXM1104395; chebi:58703), C7H10N5O, charge 1, SMILES NC1=NC2=C(C(=O)N1)C(C[NH3+])=CN2
- 7-aminomethyl-7-carbaguanosine(34) in tRNA (MNXM1090054; rheaG:10342)
- guanine (MNXM733114; chebi:16235), C5H5N5O, charge 0, SMILES NC1=NC2=C(N=CN2)C(=O)N1
EC numbers: 2.4.2.29 (tRNA-guanosine(34) preQ1 transglycosylase)

The same reaction in each source database:
- Rhea 24104: 7-aminomethyl-7-carbaguanine + guanosine(34) in tRNA = 7-aminomethyl-7-carbaguanosine(34) in tRNA + guanine
